RPL12P14 (Homo sapiens): relations recorded in Comparative Toxicogenomics Database

RPL12P14 is affected by aristolochic acid A [PMID 33212167]; chloropicrin [PMID 26352163]; temozolomide [PMID 31758290]; tunicamycin [PMID 29453283].